Deep cerebellar nuclei
Organism: Homo sapiens
Source: UniProt tissue, tissue

Members (4):
1. FGF12, SNTG1, SNTG2, WDR73